DNAJC7: pathway-derived functional interactions
Reactome functional interaction network. Organism: Homo sapiens.

- DNAJC7 acts on [catalysis] HIKESHI, HSPA1B.